ZDB-PUB-181012-11
Organism: Danio rerio
Type: Gene Ontology causal activity model
Gene products: ptk2ab, wnt5b

Steps, upstream to downstream:
1. activity of wnt5b [mutant phenotype: PMID 30305282]
   is causally upstream of or within, positive effect (+) step 2 (midbrain-hindbrain boundary morphogenesis) [mutant phenotype: PMID 30305282]
2. midbrain-hindbrain boundary morphogenesis
   results in morphogenesis of: midbrain hindbrain boundary constriction [PMID 30305282]
3. activity of ptk2ab [mutant phenotype: PMID 30305282]
   is causally upstream of or within, positive effect (+) step 4 (midbrain-hindbrain boundary morphogenesis) [mutant phenotype: PMID 30305282]
4. midbrain-hindbrain boundary morphogenesis
   results in morphogenesis of: midbrain hindbrain boundary constriction [PMID 30305282]
Other statements:
- midbrain hindbrain boundary constriction
- midbrain-hindbrain boundary morphogenesis
- molecular_function
- ptk2ab
- wnt5b